glycerol-3-phosphate to fumarate electron transfer

2 reactions in ModelSEED biochemistry, ordered through shared intermediates.

1. FRD (rxn20745): Fumarate + Menaquinols <=> Succinate + Menaquinones. EC 1.3.5.4
2. unnamed reaction (rxn44862): Glycerol-3-phosphate + Menaquinones <=> Glycerone-phosphate + Menaquinols

Classes: Electron Transfer; Anaerobic Respiration; ; Generation of Precursor Metabolite and Energy; Degradation/Utilization/Assimilation